Peptidoglycan biosynthesis in Elusimicrobium minutum (strain Pei191)

Class: Cell wall biogenesis

Member: UDP-N-acetylglucosamine 1-carboxyvinyltransferase, gene murA (Emin_1093), UniProt B2KDP9, EC 2.5.1.7
  phosphoenolpyruvate + UDP-N-acetyl-alpha-D-glucosamine = UDP-N-acetyl-3-O-(1-carboxyvinyl)-alpha-D-glucosamine + phosphate [RHEA:18681]
  Location: Cytoplasm
  Evidence for the pathway: by sequence model
Member: UDP-N-acetylmuramoylalanine--D-glutamate ligase, gene murD (Emin_1512), UniProt B2KEW4, EC 6.3.2.9
  UDP-N-acetyl-alpha-D-muramoyl-L-alanine + D-glutamate + ATP = UDP-N-acetyl-alpha-D-muramoyl-L-alanyl-D-glutamate + ADP + phosphate + H(+) [RHEA:16429]
  Location: Cytoplasm
  Function: Cell wall formation. Catalyzes the addition of glutamate to the nucleotide precursor UDP-N-acetylmuramoyl-L-alanine (UMA).
  Evidence for the pathway: by sequence model
Member: UDP-N-acetylglucosamine--N-acetylmuramyl-(pentapeptide) pyrophosphoryl-undecaprenol N-acetylglucosamine transferase, gene murG (Emin_1250), UniProt B2KE54, EC 2.4.1.227
  di-trans,octa-cis-undecaprenyl diphospho-N-acetyl-alpha-D-muramoyl-L-alanyl-D-glutamyl-meso-2,6-diaminopimeloyl-D-alanyl-D-alanine + UDP-N-acetyl-alpha-D-glucosamine = di-trans,octa-cis-undecaprenyl diphospho-[N-acetyl-alpha-D-glucosaminyl-(1->4)]-N-acetyl-alpha-D-muramoyl-L-alanyl-D-glutamyl-meso-2,6-diaminopimeloyl-D-alanyl-D-alanine + UDP + H(+) [RHEA:31227]
  Location: Cell inner membrane; Peripheral membrane protein; Cytoplasmic side
  Function: Cell wall formation. Catalyzes the transfer of a GlcNAc subunit on undecaprenyl-pyrophosphoryl-MurNAc-pentapeptide (lipid intermediate I) to form undecaprenyl-pyrophosphoryl-MurNAc-(pentapeptide)GlcNAc (lipid intermediate II).
  Evidence for the pathway: by sequence model
